Compound: D-Apiofuranose
KEGG compound C21040
Also called: Apiose; 3-C-(Hydroxymethyl)-D-erythofuranose; D-Apiose

Properties:
  Formula: C5H10O5
  Exact mass: 150.0528
  Mol weight: 150.13

Reactions:
  D-Apiofuranose + NAD+ <=> D-Apionolactone + NADH + H+ (R12502, EC 1.1.1.420)

Classification:
  Nucleotide sugars [br08020.html] > Monosaccharides vs nucleotides

Comment:
  D-Apiose (open-chain)
  beta-D-Apiose

Cross-references:
  PubChem: 254816265
  ChEBI: 141215
  PDB-CCD: XXM[PDBj]
